Reaction class: C1x-C1y:*-O1a:C2x+C2y-C2x+C2y
KEGG reaction class RC02731 (atom-type changes at the reaction centre, the different atoms and the matched atoms)

Substrate-product pairs
- Humulene / 10-Hydroxy-alpha-humulene

Reactions
- Humulene + Oxygen + [Reduced NADPH---hemoprotein reductase] <=> 10-Hydroxy-alpha-humulene + [Oxidized NADPH---hemoprotein reductase] + H2O (R09934)
